NNMT (nicotinamide N-methyltransferase)
Signalling relations curated in SPIKE. Organism: Homo sapiens.

- Upstream: HNF1B regulates (effect not stated) NNMT by transcription regulation [Xu 2005, PMID 15486044]